Automatic matches of the figure's words to Homo sapiens gene names (unchecked): BRAF, EGFR, ERBB2, KRAS, MTOR, MRAS, PIK3CA, PTEN, TP53, FBXW7, APC, GNAS, MADD, SMAD2, SMAD4, SMARCA2, SMARCA4, SMARCB1, SOX9, TCF7L2

Caption: Affected oncogenesis pathway genes in molecular subtypes of MAC. (A–C) show the RTK/RAS/PI(3)K, TP53, and WNT/TGF‐β pathways. The aligned rows of genes show the percentages of mutated tumours per molecular subtype of MAC. The three blue columns (BRAF/MSS, BRAF/MSI, and KRAS/MSS) were considered part of the serrated neoplasia pathway. Each thin red line represents one patient. The patient columns were organised per molecular subtype to best show overlapping mutated genes
Paper: Do all colorectal mucinous adenocarcinomas arise via the serrated neoplasia pathway?. Anne‐Marie Vos, et al. J Pathol Clin Res. 2026 May;12(3). PMC13240350, F2
Pathway figure: Affected oncogenesis pathway genes in molecular subtypes of MAC
